phenylacetyl-CoA:acceptor oxidoreductase 27-kDa subunit
KEGG ortholog K18362
Symbol: padC

Reactions catalysed:
Phenylacetyl-CoA + H2O + 2 Quinone <=> Phenylglyoxylyl-CoA + 2 Hydroquinone (R07222)
Phenylglyoxylyl-CoA + H2O <=> alpha-Oxo-benzeneacetic acid + CoA (R07294)

Pathways:
Phenylalanine metabolism (map00360)
Metabolic pathways (map01100)
